EC 3.4.22.10: streptopain (BRENDA) (part 2 of 2)
Reaction: preferential cleavage with hydrophobic residues at P2, P1 and P1'

Nyberg, P.; Rasmussen, M.; Von Pawel-Rammingen, U.; Bjoerck, L. SpeB modulates fibronectin-dependent internalization of Streptococcus pyogenes by efficient proteolysis of cell-wall-anchored protein F1 (2004), Microbiology, 150, 1559-1569.
Organisms: Streptococcus pyogenes
Protein: several AP strains
Natural substrates and products: Human fibrinogen + H2O -> ? (release and processing, the enzyme abolishes the binding of Streptococcus pyogenes to full-length or 30 kDa fragment of human fibrinogen Fn, kinetics overview); protein F1 + H2O -> ? (SpeB modulates fibronectin-dependent internalization of Streptococcus pyogenes by efficient proteolysis of cell-wall-anchored protein F1, e.g. in human pharyngeal epithelial cells Detroit 562, while proteins H and M1 are protected by plasma proteins, overview)
Substrates and products: Human fibrinogen + H2O -> ? (processing); protein F1 + H2O -> ? (cell-wall-anchored protein F1)
Inhibitors (-): trans-epoxysuccinyl-L-leucylamido-(4-guanidino)butane (i.e. E64)
pH optimum: 5 (assay at)
Temperature optimum: 37 °C (assay at)
Names used: SpeB

Kagawa, T.F.; Otoole, P.W.; Cooney, J.C. SpeB-Spi: a novel protease-inhibitor pair from Streptococcus pyogenes (2005), Mol. Microbiol., 57, 650-666.
Organisms: Streptococcus pyogenes, Streptococcus pyogenes B220
Substrates and products: Bovine serum albumin + H2O -> ? [Streptococcus pyogenes, Streptococcus pyogenes B220]; Spi and the Spe B pro-peptide both bind to mature Spe B, but are no substrates [Streptococcus pyogenes, Streptococcus pyogenes B220]
Inhibitors (-): Spe B pro-peptide (specific inhibition of the mature enzyme, secondary structure and SpeB binding analysis, inhibition modeling and mechanism, overview) [Streptococcus pyogenes]; Spi (specific enzyme pro-peptide analogue inhibitor, purification from Streptococcus pyogenes, secondary structure and SpeB binding analysis, inhibition modeling and mechanism, overview) [Streptococcus pyogenes]
Ki: inhibition kinetics with Spi and Spe B pro-peptide [Streptococcus pyogenes]
KM: kinetics [Streptococcus pyogenes]
Variants: C47S (site-directed mutagenesis, inactive mutant) [Streptococcus pyogenes]
Subunits: secondary structure comparison of Spe B pro-peptide and Spi, overview [Streptococcus pyogenes]
pH optimum: 7.4 (assay at) [Streptococcus pyogenes]
Temperature optimum: 25 °C (assay at) [Streptococcus pyogenes]
Cloning: genes speB and spi, nucleotide and amino acid sequence determination, analysis and comparison, co-expression of immature Spe B and Spi in Streptococcus pyogenes, Spi is similar to the pro-peptide of Spe B, overview, overexpression of His-tagged Spe B propeptide and SpeB mutant C47S in Escherichia coli [Streptococcus pyogenes]
Purification: native mature Spe B by ammonium sulfate fractionation, dialysis, and ion exchange chromatography, recombinant His-tagged Spe B propeptide and SpeB mutant C47S from Escherichia coli [Streptococcus pyogenes]
Names used: SPE B protease [Streptococcus pyogenes]; SpeB [Streptococcus pyogenes]; streptococcal cysteine protease [Streptococcus pyogenes]

Kuo, C.F.; Chen, C.C.; Lin, C.F.; Jan, M.S.; Huang, R.Y.; Luo, Y.H.; Chuang, W.J.; Sheu, C.C.; Lin, Y.S. Abrogation of streptococcal pyrogenic exotoxin B-mediated suppression of phagocytosis in U937 cells by Cordyceps sinensis mycelium via production of cytokines (2007), Food Chem. Toxicol., 45, 278-285.
Organisms: Streptococcus pyogenes
Substrates and products: SPE B is able to autoactivate
Molecular weight: 28000 Da (active enzyme, SDS-PAGE)
Cloning: expressed in Escherichia coli BL21(DE3)pLyS cells
Purification: Ni2+-chelating column chromatography
Names used: Spe B; streptococcal pyrogenic exotoxin B

Kuo, C.F.; Lin, Y.S.; Chuang, W.J.; Wu, J.J.; Tsao, N. Degradation of complement 3 by streptococcal pyrogenic exotoxin B inhibits complement activation and neutrophil opsonophagocytosis (2008), Infect. Immun., 76, 1163-1169.
Organisms: Streptococcus pyogenes
Substrates and products: complement component C3 + H2O -> ?
Variants: C192S (lacks protease activity)
Molecular weight: 28000 Da (active mature enzyme, SDS-PAGE); 40000 Da (inactive pro-enzyme, SDS-PAGE)
Cloning: expressed in Escherichia coli BL21(DE3) cells
Purification: Ni2+-chelating column chromatography
Names used: Spe B; streptococcal pyrogenic exotoxin B

Tsai, W.H.; Chang, C.W.; Lin, Y.S.; Chuang, W.J.; Wu, J.J.; Liu, C.C.; Tsai, P.J.; Lin, M.T. Streptococcal pyrogenic exotoxin B-induced apoptosis in A549 cells is mediated through alpha(v)beta(3) integrin and Fas (2008), Infect. Immun., 76, 1349-1357.
Organisms: Streptococcus pyogenes
Variants: C192S (inactive); G308S (behaviour is similar to the wild type enzyme)
Molecular weight: 28000 Da (mature enzyme, SDS-PAGE)
Cloning: expressed in Escherichia coli BL21(DE3) cells
Purification: Ni2+-chelating column chromatography
Names used: SpeB; streptococcal pyrogenic exotoxin B

Nooh, M.M.; Aziz, R.K.; Kotb, M.; Eroshkin, A.; Chuang, W.J.; Proft, T.; Kansal, R. Streptococcal mitogenic exotoxin, SmeZ, is the most susceptible M1T1 streptococcal superantigen to degradation by the streptococcal cysteine protease, SpeB (2006), J. Biol. Chem., 281, 35281-35288.
Organisms: Streptococcus pyogenes
Substrates and products: does not cleave streptococcal mitogenic exotoxins SpeA and SpeJ; streptococcal mitogenic exotoxin SmeZ + H2O -> ? (cleaves between glutamate and glycine residues); streptococcal mitogenic exotoxin SpeG + H2O -> ? (partial degradation, SpeB cleaves between glutamate and glycine residues)
Inhibitors (-): E-64 (0.028 mM)
Names used: SpeB

Luo, Y.H.; Kuo, C.F.; Huang, K.J.; Wu, J.J.; Lei, H.Y.; Lin, M.T.; Chuang, W.J.; Liu, C.C.; Lin, C.F.; Lin, Y.S. Streptococcal pyrogenic exotoxin B antibodies in a mouse model of glomerulonephritis (2007), Kidney Int., 72, 716-724.
Organisms: Streptococcus pyogenes
Protein: speB (P0C0J0)
Variants: C192S (inactive)
Molecular weight: 28000 Da (mature enzyme or C192S mutant enzyme, SDS-PAGE)
Cloning: C192S mutant expressed in Escherichia coli BL21(DE3) cells
Purification: Ni2+-chelating column chromatography
Names used: Spe B; streptococcal pyrogenic exotoxin B

Cole, J.N.; Aquilina, J.A.; Hains, P.G.; Henningham, A.; Sriprakash, K.S.; Caparon, M.G.; Nizet, V.; Kotb, M.; Cordwell, S.J.; Djordjevic, S.P.; Walker, M.J. Role of group A Streptococcus HtrA in the maturation of SpeB protease (2007), Proteomics, 7, 4488-4498.
Organisms: Streptococcus pyogenes M1 GAS, Streptococcus pyogenes M1 GAS HSC5
Protein: speB (P0C0J1) (precursor) [Streptococcus pyogenes M1 GAS, Streptococcus pyogenes M1 GAS HSC5]
Substrates and products: casein + H2O -> ? [Streptococcus pyogenes M1 GAS, Streptococcus pyogenes M1 GAS HSC5]; proSpeB + H2O -> SpeB + ? (autoactivation) [Streptococcus pyogenes M1 GAS, Streptococcus pyogenes M1 GAS HSC5]
Activators (+): serine protease high-temperature requirement A plays an indirect role in the maturation process of SpeB [Streptococcus pyogenes M1 GAS]
Inhibitors (-): N-[N-(L-3-transcarboxyirane-2-carbonyl)-L-leucyl]agmatine [Streptococcus pyogenes M1 GAS]
Molecular weight: 28000 Da (mature SpeB, SDS-PAGE) [Streptococcus pyogenes M1 GAS]; 40000 Da (precursor proSpeB, SDS-PAGE) [Streptococcus pyogenes M1 GAS]
Names used: SpeB [Streptococcus pyogenes M1 GAS]; streptococcal pyrogenic exotoxin B [Streptococcus pyogenes M1 GAS]

Wang, C.C.; Houng, H.C.; Chen, C.L.; Wang, P.J.; Kuo, C.F.; Lin, Y.S.; Wu, J.J.; Lin, M.T.; Liu, C.C.; Huang, W.; Chuang, W.J. Solution structure and backbone dynamics of Streptopain (2009), J. Biol. Chem., 284, 10957-10967.
Organisms: Streptococcus pyogenes
Substrates and products: azocasein + H2O -> ?; the three-dimensional structure and backbone dynamics of the 28 kDa mature SPE B (mSPE B) is determined: Interactions between the C-terminal loop and the active site residues in mSPE B are observed. The structural differences between mSPE B and zymogen proSPE B are the conformation of the C-terminal loop and the orientation of the catalytic His-195 residue. Dynamics analysis of mSPEB and the mSPEB/inhibitor complexes show that the catalytic and C-terminal loops are the most flexible regions, suggesting that the flexible C-terminal loop of SPE B may play an important role in controlling the substrate binding, resulting in its broad substrate specificity; proSPE B C47S + H2O -> ? (the proSPE B C47S mutant is also be used as the substrate for activity assay because it does not exhibit any enzyme activity and exists as a 42 kDa zymogen)
Inhibitors (-): HgCl2 (prevents the conversion to the mature 28 kDa form); L-trans-epoxysuccinyl-leucylamido(4-guanidino)butane
Specific activity: 341 µmol/min/mg (protease activity substrate azocasein); 378 µmol/min/mg (protease activity substrate proSPE B C47S mutant)
Post-translational modification: proteolytic modification (SPE B produced from group A Streptococcus (GAS) is released extracellularly to culture medium as a zymogen (proSPE B) with a molecular mass of 40 kDa. The conversion of proSPE B to the 28 kDa active mature SPE B (mSPE B) is achieved by autoproteolysis and exogenous proteases)
Variants: C47S (inactive mutant); D9N (protease activity (microgram/min/mg) substrate azocasein: 256, substrate proSPE B C47S mutant: 250, compared to wild-type 341 and 378, respectively); G136A (protease activity (microgram/min/mg) substrate azocasein: 22.3, substrate proSPE B C47S mutant: 8.1, compared to wild-type 341 and 378, respectively); G163S (protease activity (microgram/min/mg) substrate azocasein: 348, substrate proSPE B C47S mutant: 385, compared to wild-type 341 and 378, respectively); G163S/A172S (protease activity (microgram/min/mg) substrate azocasein: 286, substrate proSPE B C47S mutant: 236, compared to wild-type 341 and 378, respectively); G239D (protease activity (microgram/min/mg) substrate azocasein: 35.3, substrate proSPE B C47S mutant: 20, compared to wild-type 341 and 378, respectively); V189A (protease activity (microgram/min/mg) substrate azocasein: 2.6, substrate proSPE B C47S mutant: 0.9, compared to wild-type 341 and 378, respectively); W212A (protease activity (microgram/min/mg) substrate azocasein: 1.2, substrate proSPE B C47S mutant: 0.9, compared to wild-type 341 and 378, respectively); W214A (protease activity (microgram/min/mg) substrate azocasein: 0.8, substrate proSPE B C47S mutant: 0.8, compared to wild-type 341 and 378, respectively)
Molecular weight: 28000 Da (SDS-PAGE, mature form); 40000 Da (SDS-PAGE, zymogen)
Temperature optimum: 37 °C (assay at)
Cloning: expressed in Escherichia coli
Purification: the proteins are purified by Ni2+-chelating chromatography with a gradient of 20-200 mM imidazole. The proteins are concentrated by ultrafiltration using a 10 kDa cutoff membrane and then exchanged with phosphate-buffered saline
Names used: Spe B

Soederberg, J.J.; von Pawel-Rammingen, U. The streptococcal protease IdeS modulates bacterial IgGFc binding and generates 1/2Fc fragments with the ability to prime polymorphonuclear leucocytes (2008), Mol. Immunol., 45, 3347-3353.
Organisms: Streptococcus pyogenes
Substrates and products: immunoglobulin G + H2O -> F(ab')2 + 1/2Fc (non-immune binding of IgG to the bacterial surface is followed by the proteolytic cleavage of the antibody by the IgG-endopeptidase IdeS. IdeS generated 1/2Fc fragments do not compete efficiently with intact IgG in binding to the bacterial surface and rapid dissociation of 1/2Fc allows binding of new IgG. A correlated binding and proteolytic cleavage of IgG increases the probability that the bacteria can resist specific IgG, despite the presence of a large excess of non-specific IgG in the circulation. As a consequence of IdeS activity, circulating 1/2Fc fragments are generated. These 1/2Fc fragments are shown to be biological active by acting as priming agents for polymorphonuclear leucocytes)
Temperature optimum: 37 °C (assay at)
Cloning: IdeS GST-fusion protein is expressed in Escherichia coli BL21
Names used: IdeS

Berggren, K.; Johansson, B.; Fex, T.; Kihlberg, J.; Bjoerck, L.; Luthman, K. Synthesis and biological evaluation of reversible inhibitors of IdeS, a bacterial cysteine protease and virulence determinant (2009), Bioorg. Med. Chem., 17, 3463-3470.
Organisms: Streptococcus pyogenes
Substrates and products: immunoglobulin G + H2O -> F(ab')2 fragment + 1/2 Fc fragments (IdeS cleaves IgG by hydrolyzing the peptide bond between two glycine residues in the hinge region of IgG, generating one F(ab')2 fragment and two 1/2 Fc fragments)
Inhibitors (-): (S)-1-azido-2-tosylamino-hexane (moderate inhibitor of IdeS); (S)-1-azido-3-methyl-2-tosylamino-butane (moderate inhibitor of IdeS); (S)-1-azido-3-phenyl-2-tosylamino-propane (moderate inhibitor of IdeS); (S)-3-tosylamino-1-heptanal (strong inhibitory activity); (S)-3-tosylamino-heptane-1-nitrile (the compound shows some inhibition of IdeS); (S)-4-methyl-3-tosylamino-1-pentanal (strong inhibitory activity); (S)-4-phenyl-3-tosylamino-1-butanal (strong inhibitory activity); (S)-7-tert-butoxycarbonylamino-3-tosylamino-1-heptanal (strong inhibitory activity); iodoacetate (irreversible inhibitor); IdeS is not inhibited by E-64, (S)-3-phenyl-2-tosylamino-1-propanol, (S)-2-tosylamino-1-hexanol, (S)-3-methyl-2-tosylamino-1-butanol, (S)-6-tert-butoxycarbonylamino-2-tosylamino-1-hexanol, (S)-6-amino-2-tosylamino-1-hexanol trifluoroacetic acid, (S)-3-phenyl-2-tosylamino-propyl-1-toluenesulfonate, (S)-2-tosylamino-hexyl-1-toluenesulfonate, (S)-3-methyl-2-tosylamino-butyl-1-toluenesulfonate, and (S)-6-tert-butoxycarbonylamino-2-tosylamino-hexyl-1-toluenesulfonate; tosyl-L-lysine chloromethyl ketone (irreversible inhibitor); tosyl-L-phenylalanine chloromethyl ketone (irreversible inhibitor); Z-LVG-CHN2 (irreversible inhibitor)
Molecular weight: 35000 Da (SDS-PAGE)
Cloning: expressed in Escherichia coli
Names used: IdeS; IgG-degrading enzyme of Streptococcus pyogenes

Meinert Niclasen, L.; Olsen, J.G.; Dagil, R.; Qing, Z.; Sorensen, O.E.; Kragelund, B.B. Streptococcal pyogenic exotoxin B (SpeB) boosts the contact system via binding of alpha-1 antitrypsin (2011), Biochem. J., 434, 123-132.
Organisms: Streptococcus pyogenes, Streptococcus pyogenes AP1, Streptococcus pyogenes Alab49
Protein: serotype M1 [Streptococcus pyogenes, Streptococcus pyogenes AP1]
Natural substrates and products: incubation of mature SpeB in 20% (v/v) plasma for 24 h at 37°C does not cause degradation of the protein [Streptococcus pyogenes, Streptococcus pyogenes Alab49, Streptococcus pyogenes AP1]
Inhibitors (-): E64 (i.e. trans-epoxysuccinyl-L-leucylamido-(4-guanidino)butane) [Streptococcus pyogenes]
Function: physiological function (addition of SpeB to human plasma increases plasma-mediated bacterial killing and prolonged coagulation time through the intrinsic pathway of coagulation. This effect is independent of the enzymatic activity of SpeB and is mediated by a noncovalent medium-affinity binding and modification of alpha-1 antitrypsin) [Streptococcus pyogenes]
Purification: HiTrap SP column chromatography, and G75 Sephadex gel filtration [Streptococcus pyogenes]
Names used: SpeB [Streptococcus pyogenes]; streptococcal pyogenic exotoxin B [Streptococcus pyogenes]

Nelson, D.C.; Garbe, J.; Collin, M. Cysteine proteinase SpeB from Streptococcus pyogenes - a potent modifier of immunologically important host and bacterial proteins (2011), Biol. Chem., 392, 1077-1088.
Organisms: Streptococcus pyogenes
Natural substrates and products: alpha1-antitrypsin + H2O -> ?; C5a peptidase + H2O -> ? (cleavage sites are APA-K, AVI-D, SGTS, and C-terminally); complement factor C3b + H2O -> ? (cleavage sites are RTL-D, NHK-L, LAR-S, and VEL-I); decorin + H2O -> ?; EndoS + H2O -> ? (cleavage site is VML-K); Fba protein + H2O -> ?; Fibrinogen + H2O -> ? (cleavage sites are C-terminally in Aalpha chains); Fibronectin + H2O -> ?; H-kininogen + H2O -> ? (cleavage sites are LMK-R and PFR-S); human CXCL10 + H2O -> ?; immunoglobulin A + H2O -> ? (cleavage sites are the heavy chains); immunoglobulin D + H2O -> ? (cleavage sites are the heavy chains); immunoglobulin E + H2O -> ? (cleavage sites are the heavy chains); immunoglobulin G + H2O -> ? (cleavage site is LLG-G in gamma-chain); immunoglobulin M + H2O -> ? (cleavage sites are the heavy chains); Laminin + H2O -> ?; M protein + H2O -> ?; CXCL9 is quite resistant to hydrolysis by SpeB; plasminogen + H2O -> ?; pro-interleukin-1beta + H2O -> interleukin-1beta + ? (cleavage site is YVH-D); properdin + H2O -> ?; protein F1 + H2O -> ?; protein H + H2O -> ?; Sda1 + H2O -> ?; Slr + H2O -> ?; SmeZ + H2O -> ?; SpeBz + H2O -> mature SpeB + ? (auto-cleavage sites are AIK-A, KVN-L, QIK-E, TYA-G, and EIK-Q); streptokinase + H2O -> ?; streptolysin O + H2O -> ?; urokinase receptor + H2O -> ? (cleavage site is close to the GPI anchor); Vitronectin + H2O -> ?
Subunits: x * 28000, mature enzyme; x * 40000, proenzyme, estimated from amino acid sequence
Molecular weight: 28000 Da (x * 28000, mature enzyme); 40000 Da (x * 40000, proenzyme, estimated from amino acid sequence)
Names used: SpeB

Kurupati, P.; Turner, C.E.; Tziona, I.; Lawrenson, R.A.; Alam, F.M.; Nohadani, M.; Stamp, G.W.; Zinkernagel, A.S.; Nizet, V.; Edwards, R.J.; Sriskandan, S. Chemokine-cleaving Streptococcus pyogenes protease SpyCEP is necessary and sufficient for bacterial dissemination within soft tissues and the respiratory tract (2010), Mol. Microbiol., 76, 1387-1397.
Organisms: Streptococcus pyogenes, Streptococcus pyogenes H292
Natural substrates and products: human CXCL-1 + H2O -> ? (the cleavage site is between lysine residues K60 and K61) [Streptococcus pyogenes, Streptococcus pyogenes H292]; human CXCL-2 + H2O -> ? (the cleavage site is between lysine residues K60 and K61) [Streptococcus pyogenes, Streptococcus pyogenes H292]; human CXCL-6 + H2O -> ? [Streptococcus pyogenes, Streptococcus pyogenes H292]; human CXCL-8 + H2O -> ? [Streptococcus pyogenes, Streptococcus pyogenes H292]; mouse CXCL-1 + H2O -> ? (the cleavage site is between lysine residues K65 and K66) [Streptococcus pyogenes, Streptococcus pyogenes H292]; mouse CXCL-2 + H2O -> ? (the cleavage site is between lysine residues K65 and K66) [Streptococcus pyogenes]
Function: physiological function (in infected mice, SpyCEP expression by Streptococcus pyogenes hinders bacterial clearance from muscle, and enhances bacterial spread, associated with cleavage of CXCL1. SpyCEP is necessary and sufficient for bacterial dissemination within soft tissues. SpyCEP enhances Streptococcus pyogenes dissemination to lower respiratory tract from nasopharynx) [Streptococcus pyogenes]
Molecular weight: 160000 Da (gel filtration) [Streptococcus pyogenes]
Names used: SpcCEP [Streptococcus pyogenes]

Connolly, K.L.; Braden, A.K.; Holder, R.C.; Reid, S.D. Srv mediated dispersal of streptococcal biofilms through SpeB is observed in CovRS+ strains (2011), PLoS ONE, 6, e28640.
Organisms: Streptococcus sp., Streptococcus sp. MGAS315, Streptococcus sp. RGAS053
Protein: serotype M1; serotype M3 [Streptococcus sp.]; serotype M3 [Streptococcus sp. MGAS315]; serotype M1 [Streptococcus sp. RGAS053]
Inhibitors (-): E-64 (i.e. L-trans-epoxysuccinyl-leucylamido(4-guanidino)butane, irreversible inhibition) [Streptococcus sp.]
Function: physiological function (the streptococcal regulator of virulence control of SpeB production is a mechanism to regulate biofilm dispersal and provides a mechanism by which mild infection can transition to severe disease) [Streptococcus sp.]
Subunits: x * 28000, active enzyme, SDS-PAGE [Streptococcus sp.]
Molecular weight: 28000 Da (x * 28000, active enzyme, SDS-PAGE) [Streptococcus sp.]
Names used: SpeB [Streptococcus sp.]

Persson, H.; Vindebro, R.; von Pawel-Rammingen, U. The streptococcal cysteine protease SpeB is not a natural immunoglobulin-cleaving enzyme (2013), Infect. Immun., 81, 2236-2241.
Organisms: Streptococcus pyogenes
Natural substrates and products: SpeB has no immunoglobulin-degrading activity in human plasma or blood
Substrates and products: IgA + H2O -> ? (efficiently cleaved under reducing conditions but not under nonreducing conditions); IgG + H2O -> ? (efficiently cleaved under reducing conditions but not under nonreducing conditions); IgM + H2O -> ? (efficiently cleaved under reducing conditions but not under nonreducing conditions)
Temperature optimum: 37 °C (assay at)
Names used: SpeB; streptococcal cysteine protease

Chella Krishnan, K.; Mukundan, S.; Landero Figueroa, J.A.; Caruso, J.A.; Kotb, M. Metal-mediated modulation of streptococcal cysteine protease activity and its biological implications (2014), Infect. Immun., 82, 2992-3001.
Organisms: Streptococcus pyogenes
Natural substrates and products: streptococcal mitogenic exotoxin Z + H2O -> ?
Inhibitors (-): Cu2+ (Cu2+ inhibits the proteolytic activity of mature SpeB); N-(N-(L-3-trans-carboxyoxirane-2-carbonyl)-L-leucyl)-agmatine; Zn2+ (Zinc inhibits the proteolytic activity of mature SpeB)
IC50: 0.0279 mM for Zn2+ (pH and temperature not specified in the publication)
Post-translational modification: proteolytic modification (Spe is expressed as a propeptide. Zinc blocks the maturation of the SpeB zymogen and thereby the proteolytic degradation of proteins by SpeB)
Molecular weight: 28000 Da (mature SpeB); 42000 Da (enzymatically inactive zymogen form of SpeB)
Cloning: expressed in Escherichia coli as a His-tagged fusion protein
Purification: using Ni-NTA chromatography
Names used: SpeB; streptococcal pyrogenic exotoxin B; streptopain

Gonzalez-Paez, G.E.; Wolan, D.W. Ultrahigh and high resolution structures and mutational analysis of monomeric Streptococcus pyogenes SpeB reveal a functional role for the glycine-rich C-terminal loop (2012), J. Biol. Chem., 287, 24412-24426.
Organisms: Streptococcus pyogenes, Streptococcus pyogenes ATCC 10782
Substrates and products: acetyl-Ala-Ile-Arg-7-amino-4-methylcoumarin + H2O -> ? [Streptococcus pyogenes, Streptococcus pyogenes ATCC 10782]
Inhibitors (-): acetyl-Ala-Gln-Ile-(S)-2,6-diaminohexanal [Streptococcus pyogenes]; trans-epoxysuccinyl-L-leucylamido(4-guanidino)butane [Streptococcus pyogenes]
KM: 0.1178 mM for acetyl-Ala-Ile-Arg-7-amino-4-methylcoumarin (mutant G384A, pH 7.4, 25°C) [Streptococcus pyogenes]; 0.1387 mM for acetyl-Ala-Ile-Arg-7-amino-4-methylcoumarin (mutant G380A, pH 7.4, 25°C) [Streptococcus pyogenes]; 0.1832 mM for acetyl-Ala-Ile-Arg-7-amino-4-methylcoumarin (mutant G384D, pH 7.4, 25°C) [Streptococcus pyogenes]; 0.2023 mM for acetyl-Ala-Ile-Arg-7-amino-4-methylcoumarin (mutant T379V, pH 7.4, 25°C) [Streptococcus pyogenes]; 0.2089 mM for acetyl-Ala-Ile-Arg-7-amino-4-methylcoumarin (mutant G381A, pH 7.4, 25°C) [Streptococcus pyogenes]; 0.2138 mM for acetyl-Ala-Ile-Arg-7-amino-4-methylcoumarin (mutant T379A, pH 7.4, 25°C) [Streptococcus pyogenes]; 0.2163 mM for acetyl-Ala-Ile-Arg-7-amino-4-methylcoumarin (mutant G378A, pH 7.4, 25°C) [Streptococcus pyogenes]; 0.2239 mM for acetyl-Ala-Ile-Arg-7-amino-4-methylcoumarin (mutant G382A, pH 7.4, 25°C) [Streptococcus pyogenes]; 0.2466 mM for acetyl-Ala-Ile-Arg-7-amino-4-methylcoumarin (wild-type, pH 7.4, 25°C) [Streptococcus pyogenes]; 0.2477 mM for acetyl-Ala-Ile-Arg-7-amino-4-methylcoumarin (mutant G385A, pH 7.4, 25°C) [Streptococcus pyogenes]
kcat: 0.35 s-1 for acetyl-Ala-Ile-Arg-7-amino-4-methylcoumarin (mutant G384D, pH 7.4, 25°C) [Streptococcus pyogenes]; 0.39 s-1 for acetyl-Ala-Ile-Arg-7-amino-4-methylcoumarin (mutant G380A, pH 7.4, 25°C) [Streptococcus pyogenes]; 0.4 s-1 for acetyl-Ala-Ile-Arg-7-amino-4-methylcoumarin (mutant G378A, pH 7.4, 25°C) [Streptococcus pyogenes]; 0.52 s-1 for acetyl-Ala-Ile-Arg-7-amino-4-methylcoumarin (mutant G384A, pH 7.4, 25°C) [Streptococcus pyogenes]; 0.57 s-1 for acetyl-Ala-Ile-Arg-7-amino-4-methylcoumarin (mutant G382A, pH 7.4, 25°C) [Streptococcus pyogenes]; 0.6 s-1 for acetyl-Ala-Ile-Arg-7-amino-4-methylcoumarin (mutant G381A, pH 7.4, 25°C) [Streptococcus pyogenes]; 0.62 s-1 for acetyl-Ala-Ile-Arg-7-amino-4-methylcoumarin (mutant T379V, pH 7.4, 25°C) [Streptococcus pyogenes]; 0.63 s-1 for acetyl-Ala-Ile-Arg-7-amino-4-methylcoumarin (mutant T379A, pH 7.4, 25°C) [Streptococcus pyogenes]; 0.69 s-1 for acetyl-Ala-Ile-Arg-7-amino-4-methylcoumarin (wild-type, pH 7.4, 25°C) [Streptococcus pyogenes]; 2.14 s-1 for acetyl-Ala-Ile-Arg-7-amino-4-methylcoumarin (mutant G385A, pH 7.4, 25°C) [Streptococcus pyogenes]
kcat/KM: 1.9 mM-1 s-1 for acetyl-Ala-Ile-Arg-7-amino-4-methylcoumarin (mutant G378A, pH 7.4, 25°C) [Streptococcus pyogenes]; 1.9 mM-1 s-1 for acetyl-Ala-Ile-Arg-7-amino-4-methylcoumarin (mutant G384D, pH 7.4, 25°C) [Streptococcus pyogenes]; 2.5 mM-1 s-1 for acetyl-Ala-Ile-Arg-7-amino-4-methylcoumarin (mutant G382A, pH 7.4, 25°C) [Streptococcus pyogenes]; 2.8 mM-1 s-1 for acetyl-Ala-Ile-Arg-7-amino-4-methylcoumarin (wild-type, pH 7.4, 25°C) [Streptococcus pyogenes]; 2.8 mM-1 s-1 for acetyl-Ala-Ile-Arg-7-amino-4-methylcoumarin (mutant G380A, pH 7.4, 25°C) [Streptococcus pyogenes]; 2.9 mM-1 s-1 for acetyl-Ala-Ile-Arg-7-amino-4-methylcoumarin (mutant G381A, pH 7.4, 25°C) [Streptococcus pyogenes]; 3 mM-1 s-1 for acetyl-Ala-Ile-Arg-7-amino-4-methylcoumarin (mutant T379A, pH 7.4, 25°C) [Streptococcus pyogenes]; 3 mM-1 s-1 for acetyl-Ala-Ile-Arg-7-amino-4-methylcoumarin (mutant T379V, pH 7.4, 25°C) [Streptococcus pyogenes]; 4.4 mM-1 s-1 for acetyl-Ala-Ile-Arg-7-amino-4-methylcoumarin (mutant G384A, pH 7.4, 25°C) [Streptococcus pyogenes]; 8.6 mM-1 s-1 for acetyl-Ala-Ile-Arg-7-amino-4-methylcoumarin (mutant G385A, pH 7.4, 25°C) [Streptococcus pyogenes]
Variants: G378A (Km(acetyl-Ala-Ile-Arg-7-amino-4-methylcoumarin) and kcat (acetyl-Ala-Ile-Arg-7-amino-4-methylcoumarin) decreased compared to wild-type) [Streptococcus pyogenes]; G380A (Km(acetyl-Ala-Ile-Arg-7-amino-4-methylcoumarin) and kcat (acetyl-Ala-Ile-Arg-7-amino-4-methylcoumarin) decreased compared to wild-type) [Streptococcus pyogenes]; G381A (Km(acetyl-Ala-Ile-Arg-7-amino-4-methylcoumarin) and kcat (acetyl-Ala-Ile-Arg-7-amino-4-methylcoumarin) decreased compared to wild-type) [Streptococcus pyogenes]; G382A (Km(acetyl-Ala-Ile-Arg-7-amino-4-methylcoumarin) and kcat (acetyl-Ala-Ile-Arg-7-amino-4-methylcoumarin) decreased compared to wild-type) [Streptococcus pyogenes]; G384A (Km(acetyl-Ala-Ile-Arg-7-amino-4-methylcoumarin) and kcat (acetyl-Ala-Ile-Arg-7-amino-4-methylcoumarin) decreased compared to wild-type) [Streptococcus pyogenes]; G384D (Km(acetyl-Ala-Ile-Arg-7-amino-4-methylcoumarin) decreased compared to wild-type and kcat (acetyl-Ala-Ile-Arg-7-amino-4-methylcoumarin) 50% decreased compared to wild-type) [Streptococcus pyogenes]; G385A (Km(acetyl-Ala-Ile-Arg-7-amino-4-methylcoumarin) minimally increased compared to wild-type and kcat (acetyl-Ala-Ile-Arg-7-amino-4-methylcoumarin) 3fold increased) [Streptococcus pyogenes]; T379A (Km(acetyl-Ala-Ile-Arg-7-amino-4-methylcoumarin) and kcat (acetyl-Ala-Ile-Arg-7-amino-4-methylcoumarin) slightly decreased compared to wild-type) [Streptococcus pyogenes]; T379V (Km(acetyl-Ala-Ile-Arg-7-amino-4-methylcoumarin) and kcat (acetyl-Ala-Ile-Arg-7-amino-4-methylcoumarin) slightly decreased compared to wild-type) [Streptococcus pyogenes]
pH optimum: 7.4 (assay at) [Streptococcus pyogenes]
Temperature optimum: 25 °C (assay at) [Streptococcus pyogenes]
Crystal structure: crystal structures are determined of mature apo-SpeB at 1.06 A resolution from a crystal obtained in neutral pH conditions and high resolution crystal structures of SpeB in complex with the general proteinase inhibitor trans-epoxysuccinyl- L-leucylamido(4-guanidino)butane (E64) and in complex with the SpeB-specific N-terminal acetylated peptide aldehyde inhibitor acetyl-Ala-Gln-Ile-(S)-2,6-diaminohexanal [Streptococcus pyogenes]
Names used: SpeB [Streptococcus pyogenes]; streptopain [Streptococcus pyogenes]

Sumitomo, T.; Nakata, M.; Higashino, M.; Terao, Y.; Kawabata, S. Group A streptococcal cysteine protease cleaves epithelial junctions and contributes to bacterial translocation (2013), J. Biol. Chem., 288, 13317-13324.
Organisms: Streptococcus pyogenes
Substrates and products: casein + H2O -> ?; E-cadherin + H2O -> ?; occludin + H2O -> ?
Function: malfunction (wild type strain efficiently translocates across the epithelial monolayer along with cleavage of occludin and E-cadherin. Deletion of the speB gene compromises those activities. Destabilization of the junctional proteins is relieved in cells infected with the speB mutant, as compared with those infected with the wild type)
pH optimum: 7.6 (assay at)
Temperature optimum: 37 °C (assay at)
Names used: SpeB; streptococcal pyrogenic exotoxin B

Brouwer, S.; Cork, A.J.; Ong, C.Y.; Barnett, T.C.; West, N.P.; McIver, K.S.; Walker, M.J. Endopeptidase PepO regulates the SpeB cysteine protease and is essential for the virulence of invasive M1T1 Streptococcus pyogenes (2018), J. Bacteriol., 200, e00654-17 .
Organisms: Streptococcus pyogenes, Streptococcus pyogenes 5448
Protein: speB (P0C0J0) [Streptococcus pyogenes, Streptococcus pyogenes 5448]
Function: metabolism (the endopeptidase PepO is a growth phase dependent regulator of SpeB in the invasive GAS M1 serotype strain 5448. PepO influences growth phase-dependent induction of speB gene expression) [Streptococcus pyogenes]
Expression: up-regulated (the endopeptidase PepO is a growth phase dependent regulator of SpeB in the invasive GAS M1 serotype strain 5448. PepO influences growth phase-dependent induction of speB gene expression) [Streptococcus pyogenes]
Names used: SpeB [Streptococcus pyogenes]

Lane, M.D.; Seelig, B. Highly efficient recombinant production and purification of streptococcal cysteine protease streptopain with increased enzymatic activity (2016), Protein Expr. Purif., 121, 66-72 .
Organisms: Streptococcus pyogenes
Protein: speB (P0C0J0)
Substrates and products: FAAIKAGARY + H2O -> FAAIK + AGARY; streptopain can cleave a wide range of human proteins, including immunoglobulins, the complement activation system, chemokines, and structural proteins
Function: physiological function (streptopain is a critical virulence factor for pathogenesis)
Post-translational modification: proteolytic modification (streptopain is initially expressed as a 40 kDa zymogen. Maturation is caused by cleavage of the 138 N-terminal amino acids, resulting in a 28000 active protease)
Cloning: production of large quantities of soluble streptopain using the autoinduction method for Escherichia coli recombinant protein expression with a C-terminal His6 tag. Soluble streptopain is obtained as mature enzyme, indicating that at some point during autoinduction or cell lysis, the protease must have become active. If incubated long enough after lysis, the protease digestes most proteins in the lysate
Purification: a combination of two successive strong cation exchange resins gives the best results for soluble, pure enzyme with the highest activity
Names used: SpeB